Amantadine
organism not stated, Comparative Toxicogenomics Database, MeSH D000547

Interactions in context:
- Amantadine binds to and results in decreased activity of GRIN1 protein (PMID 8101093)

Effects on cell and tissue processes:
- Amantadine results in decreased cell death, in Neurons, Cells, Cultured (PMID 1320514)
- Amantadine results in increased negative regulation of NMDA glutamate receptor activity (PMID 20575081)
- Amantadine results in decreased regulation of blood pressure, in Vagus Nerve (PMID 1190922)
